Transport Inner Membrane in Escherichia coli ABU 83972
Subsystem of iECABU_c1320, a genome-scale metabolic model of Escherichia coli ABU 83972. It holds 10 reactions and 7 genes.

reaction | equation | compartment | EC | gene rule | PMID
AIRStpp: Aminoimidazole riboside facilitated transport periplasm | Aminoimidazole-riboside [periplasm] ⇌ Aminoimidazole-riboside [cytosol] | several | - | - | -
CYSIabcpp: L cystine uptake via ABC system periplasm | ATP [cytosol] + L Cystine [periplasm] + H2O [cytosol] → ADP [cytosol] + L Cystine [cytosol] + H+ [cytosol] + Phosphate [cytosol] | several | 3.6.3.21 | - | -
TARTRtpp: Tartrate facilitated transport periplasm | L-tartrate [periplasm] ⇌ L-tartrate [cytosol] | several | - | - | -
SALCHS4abcpp: Salmochelin S4 transport via ABC system periplasm | ATP [cytosol] + H2O [cytosol] + Salmochelin-S4 [cytosol] → ADP [cytosol] + H+ [cytosol] + Phosphate [cytosol] + Salmochelin-S4 [periplasm] | several | - | iroC [ECABU_c12100] | -
DRIBtpp: Deoxy D ribose transport via proton symport periplasm | Deoxyribose [periplasm] + H+ [periplasm] ⇌ Deoxyribose [cytosol] + H+ [cytosol] | several | - | ECABU_c02930 | -
OAAt2_2pp: Oxaloacetate transport via proton symport 2 H  periplasm | 2 H+ [periplasm] + Oxaloacetate [periplasm] → 2 H+ [cytosol] + Oxaloacetate [cytosol] | several | - | dctA [ECABU_c39670] | -
FEENTER2tpp: Enterochelin transport2 via ABC system periplasm | ATP [cytosol] + Enterochelin [cytosol] + H2O [cytosol] → ADP [cytosol] + Enterochelin [periplasm] + H+ [cytosol] + Phosphate [cytosol] | several | - | iroC [ECABU_c12100] | -
4HOXPACt2pp: 4 hydroxyphenylacetate transport in via proton symport periplasm | 4-Hydroxyphenylacetate [periplasm] + H+ [periplasm] → 4-Hydroxyphenylacetate [cytosol] + H+ [cytosol] | several | - | yfaV [ECABU_c25800] | -
CLBptspp: Cellobiose transport via PEPPyr  periplasm | Cellobiose [periplasm] + Phosphoenolpyruvate [cytosol] → Cellobiose 6 phosphate [cytosol] + Pyruvate [cytosol] | several | - | ECABU_c17610 and ECABU_c17620 and ECABU_c17630 | -
SALCptspp: Salicin transport via PEPPyr  periplasm | Phosphoenolpyruvate [cytosol] + Salicin [periplasm] → Pyruvate [cytosol] + Salicin 6-phosphate [cytosol] | several | - | ECABU_c17610 and ECABU_c17620 and ECABU_c17630 | -